Pathway figure: Gene regulatory networks of plant transcription factors (TFs) in plant abiotic stress responses and abscisic acid-dependent gene expression
Paper: Structure, Function and Networks of Transcription Factors Involved in Abiotic Stress Responses. Søren Lindemose, et al. Int J Mol Sci. 2013 Mar;14(3):5842-5878. PMC3634440, F1
Text mining of the figure suggests these Homo sapiens genes: SNRK, MYB, ERF, AIR, WNK3, SON

Caption: Gene regulatory networks of plant transcription factors (TFs) in plant abiotic stress responses and abscisic acid-dependent gene expression. (A) Drought, salt, osmotic stress, temperature, and ABA stress factors modulating the level and activity of the TF (B) and their target genes (C). ABA-dependent signaling pathway can involve TF phosphorylation through the PYR/PYL/RCAR ABA receptor []. (B) The boxes represent TF proteins from the model plant Arabidopsis or from different crop plants. Red boxes and lines show that the TF is associated with ABA-signaling. For TF and target genes with several names only one of the names is shown. For references and abbreviations used see the main text. (C) The direct target genes are divided into regulatory genes including TF genes and stress-responsive genes encoding functional proteins. The Gene Ontology (GO) molecular function term is shown as a circle with color code below each Arabidopsis target gene. The GO molecular function annotation was obtained using the Gene Ontology search tool [] at The Arabidopsis Information Resource. Green arrows and red bars denote TF activation and repression, respectively. Some target genes with no known GO-based molecular function were grouped (i.e., PR1 and PR5, Atrboh A and Atrboh E, SAUR20 and SAUR63, but also rice genes involved in ROS/H2O2 homeostasis, such as OsGSTU2).
